Novobiocin biosynthesis in Gloeocapsopsis dulcis
Subsystem of Moore2023 - Gloeocapsopsis dulcis model  (BioModels MODEL2303050001), a genome-scale metabolic model of Gloeocapsopsis dulcis. It holds 2 reactions.
The model assigns no subsystems; reactions are grouped by the KEGG pathway of their KEGG reaction, so a group may be only a fragment of its pathway.

1. L-Tyrosine:2-oxoglutarate aminotransferase, EC 2.6.1.57, 2.6.1.1, 2.6.1.9, 2.6.1.5
   2-Oxoglutarate + L-Tyrosine ⇌ L-Glutamate + p-hydroxyphenylpyruvate  (cytosol)

2. Prephenate:NAD+ oxidoreductase(decarboxylating), EC 1.3.1.12
   NAD + Prephenate → NADH + CO2 + p-hydroxyphenylpyruvate  (cytosol)